Text mining of the figure suggests these Homo sapiens genes: SLC10A2, CYP7A1, ELOVL2, HSPA1B, EHHADH, UNG, ACOT1, ACOT2, AQP8

Caption: The interaction of differential proteins between the LZG group and the model group (PPI database).
Paper: Lanzhang Granules Ameliorate Nonalcoholic Fatty Liver Disease by Regulating the PPARα Signaling Pathway. Ping Huang, et al. Evid Based Complement Alternat Med. 2022;2022:1124901. PMC8759917, F9
Pathway figure: Lanzhang Granules Ameliorate Nonalcoholic Fatty Liver Disease by Regulating the PPARA Signaling Pathway
